OptFlux repository model iCAC490: galactose metabolism
Organism: Clostridium acetobutylicum ATCC 824
1 reaction and 1 gene.

1. Galactan galactohydrolase, EC 3.2.1.23
   2 H2O + Galactan <-> 2 D-Galactose  (cytoplasm)
   Genes: CAC2514